Fang2011 - Genome-scale metabolic network of Burkholderia cenocepacia (iKF1028) (BioModels MODEL1507180051): Reactions with no subsystem (part 1 of 5)
Organism: Burkholderia cenocepacia
755 reactions.

- NAD+ + Quinate ⇌ NADH + H+ + 3-Dehydroquinate in the cytosol. Quinate:NAD+ 5-oxidoreductase, no gene assigned.
- 3-Dehydroquinate ⇌ H2O + 3-Dehydroshikimate in the cytosol. 3-Dehydroquinate hydro-lyase, no gene assigned.
- NADP+ + Shikimate ⇌ NADPH + H+ + 3-Dehydroshikimate in the cytosol. Shikimate:NADP+ 5-oxidoreductase, no gene assigned.
- Diphosphate + AMP ⇌ 5-Phospho-alpha-D-ribose 1-diphosphate + Adenine in the cytosol. AMP:pyrophosphate phosphoribosyltransferase, no gene assigned.
- Diphosphate + GMP ⇌ 5-Phospho-alpha-D-ribose 1-diphosphate + Guanine in the cytosol. GMP:pyrophosphate phosphoribosyltransferase, no gene assigned.
- Diphosphate + IMP ⇌ 5-Phospho-alpha-D-ribose 1-diphosphate + Hypoxanthine in the cytosol. IMP:pyrophosphate phosphoribosyltransferase, no gene assigned.
- Diphosphate + N-(5-Phospho-D-ribosyl)anthranilate ⇌ Anthranilate + 5-Phospho-alpha-D-ribose 1-diphosphate in the cytosol. N-(5-Phospho-D-ribosyl)anthranilate:pyrophosphatephosphoribosyl-transferase, no gene assigned.
- H+ + Anthranilate + 3-oxodecanoyl-ACP → H2O + CO2 + ACP + 2-heptyl-4-quinolone in the cytosol. HHQ synthesis, no gene assigned.
- Malonyl-CoA + ACP ⇌ CoA + Malonyl-[acyl-carrier protein] in the cytosol. MCOATA, no gene assigned.
- H+ + Dodecanoyl-ACP (n-C12:0ACP) + Malonyl-[acyl-carrier protein] → CO2 + ACP + 3-Oxotetradecanoyl-[acyl-carrier protein] in the cytosol. Dodecanoyl-[acyl-carrier-protein]:malonyl-[acyl-carrier-protein]  C-acyltransferase, no gene assigned.
- Propanoyl-CoA + ACP → CoA + Propanoyl-ACP in the cytosol. Propanoyl-CoA ACP transacylase, no gene assigned.
- 16 NADPH + 24 H+ + 8 Malonyl-[acyl-carrier protein] + Propanoyl-ACP → 8 H2O + 16 NADP+ + 8 CO2 + 8 ACP + Heptadec-ACP (n-C17:0 ACP) in the cytosol. Heptadec-ACP synthesis, no gene assigned.
- Acetyl-CoA + ACP → CoA + Acetyl-ACP in the cytosol. ACOATA, no gene assigned.
- H+ + Acetyl-ACP + Malonyl-[acyl-carrier protein] → CO2 + ACP + Acetoacetyl-ACP in the cytosol. Acyl-[acyl-carrier-protein]:malonyl-[acyl-carrier-protein] C-acyltransferase (decarboxylating), no gene assigned.
- NADPH + H+ + Acetoacetyl-ACP → NADP+ + (R)-3-Hydroxybutanoyl-[acyl-carrier protein] in the cytosol. (3R)-3-Hydroxybutanoyl-[acyl-carrier protein]:NADP+ oxidoreductase, no gene assigned.
- (R)-3-Hydroxybutanoyl-[acyl-carrier protein] → H2O + But-2-enoyl-[acyl-carrier protein] in the cytosol. (3R)-3-Hydroxybutanoyl-[acyl-carrier-protein] hydro-lyase, no gene assigned.
- NADH + H+ + But-2-enoyl-[acyl-carrier protein] → NAD+ + Butyryl-[acyl-carrier protein] in the cytosol. Butyryl-[acyl-carrier protein]:malonyl-CoA C-acyltransferase(decarboxylating, oxoacyl- and enoyl-reducing and thioester-hydrolysing), no gene assigned.
- H+ + Malonyl-[acyl-carrier protein] + Butyryl-[acyl-carrier protein] → CO2 + ACP + 3-Oxohexanoyl-[acyl-carrier protein] in the cytosol. Butyryl-[acyl-carrier protein]:malonyl-[acyl-carrier-protein]C-acyltransferase (decarboxylating), no gene assigned.
- NADPH + H+ + 3-Oxohexanoyl-[acyl-carrier protein] → NADP+ + (R)-3-Hydroxyhexanoyl-[acp] in the cytosol. (3R)-3-Hydroxyhexanoyl-[acyl-carrier-protein]:NADP+ oxidoreductase, no gene assigned.
- (R)-3-Hydroxyhexanoyl-[acp] → H2O + trans-Hex-2-enoyl-[acp] in the cytosol. (3R)-3-Hydroxyhexanoyl-[acyl-carrier-protein] hydro-lyase, no gene assigned.
- NADH + H+ + trans-Hex-2-enoyl-[acp] → NAD+ + Hexanoyl-[acyl-carrier protein] in the cytosol. Hexanoyl-[acyl-carrier protein]:malonyl-CoA C-acyltransferase(decarboxylating, oxoacyl- and enoyl-reducing and thioester-hydrolysing), no gene assigned.
- S-Adenosyl-L-methionine + Hexanoyl-[acyl-carrier protein] → H+ + 5'-Methylthioadenosine + ACP + N-Hexanoyl-L-homoserine lactone in the cytosol. N-Hexanoyl-L-homoserine lactone synthase, no gene assigned.
- H2O + 5'-Methylthioadenosine → Adenine + 5-Methylthio-D-ribose in the cytosol. Methylthioadenosine methylthioribohydrolase, no gene assigned.
- H+ + Malonyl-[acyl-carrier protein] + Hexanoyl-[acyl-carrier protein] → CO2 + ACP + 3-Oxooctanoyl-[acyl-carrier protein] in the cytosol. Hexanoyl-[acyl-carrier protein]:malonyl-[acyl-carrier-protein] C-acyltransferase, no gene assigned.
- NADPH + H+ + 3-Oxooctanoyl-[acyl-carrier protein] → NADP+ + (R)-3-Hydroxyoctanoyl-[acyl-carrier protein] in the cytosol. (3R)-3-Hydroxyoctanoyl-[acyl-carrier-protein]:NADP+ oxidoreductase, no gene assigned.
- (R)-3-Hydroxyoctanoyl-[acyl-carrier protein] → H2O + trans-Oct-2-enoyl-[acp] in the cytosol. (3R)-3-Hydroxyoctanoyl-[acyl-carrier-protein] hydro-lyase, no gene assigned.
- NADH + H+ + trans-Oct-2-enoyl-[acp] → NAD+ + Octanoyl-[acyl-carrier protein] in the cytosol. Octanoyl-[acyl-carrier protein]:malonyl-CoA C-acyltransferase(decarboxylating, oxoacyl- and enoyl-reducing and thioester-hydrolysing), no gene assigned.
- S-Adenosyl-L-methionine + Octanoyl-[acyl-carrier protein] → H+ + 5'-Methylthioadenosine + ACP + N-Octanoyl-L-homoserine lactone in the cytosol. N-octanoyl-L-homoserine lactone synthase, no gene assigned.
- H+ + Malonyl-[acyl-carrier protein] + Octanoyl-[acyl-carrier protein] → CO2 + ACP + 3-oxodecanoyl-ACP in the cytosol. Octanoyl-[acyl-carrier protein]:malonyl-[acyl-carrier-protein]  C-acyltransferase (decarboxylating), no gene assigned.
- NADPH + H+ + 3-oxodecanoyl-ACP → NADP+ + (R)-3-Hydroxydecanoyl-[acyl-carrier protein] in the cytosol. (3R)-3-Hydroxydecanoyl-[acyl-carrier-protein]:NADP+ oxidoreductase, no gene assigned.
- (R)-3-Hydroxydecanoyl-[acyl-carrier protein] → H2O + trans-Dec-2-enoyl-[acyl-carrier protein] in the cytosol. (3R)-3-Hydroxydecanoyl-[acyl-carrier-protein] hydro-lyase, no gene assigned.
- trans-Dec-2-enoyl-[acyl-carrier protein] ⇌ cis-dec-3-enoyl-[acyl-carrier protein] (n-C10:1) in the cytosol. trans-2-decenoyl-ACP isomerase, no gene assigned.
- H+ + Malonyl-[acyl-carrier protein] + cis-dec-3-enoyl-[acyl-carrier protein] (n-C10:1) → CO2 + ACP + 3-oxo-cis-dodec-5-enoyl-[acyl-carrier protein] in the cytosol. 3-oxoacyl-[acyl-carrier-protein] synthase (n-C12:1), no gene assigned.
- NADPH + H+ + 3-oxo-cis-dodec-5-enoyl-[acyl-carrier protein] → NADP+ + (R)-3-hydroxy-cis-dodec-5-enoyl-[acyl-carrier protein] in the cytosol. (3R)-3-Hydroxy-cis-dodec-5-enoyl-[acyl-carrier-protein]:NADP+ oxidoreductase, no gene assigned.
- (R)-3-hydroxy-cis-dodec-5-enoyl-[acyl-carrier protein] → H2O + trans-3-cis-5-dodecenoyl-[acyl-carrier protein] in the cytosol. (3R)-3-Hydroxy-cis-dodec-5-enoyl-[acyl-carrier-protein] hydro-lyase, no gene assigned.
- NADH + H+ + trans-3-cis-5-dodecenoyl-[acyl-carrier protein] → NAD+ + cis-dodec-5-enoyl-[acyl-carrier protein] (n-C12:1) in the cytosol. trans,cis-Dodec-2,5-dienoyl-acp 2-reductase, no gene assigned.
- H+ + Malonyl-[acyl-carrier protein] + cis-dodec-5-enoyl-[acyl-carrier protein] (n-C12:1) → CO2 + ACP + 3-oxo-cis-myristol-7-eoyl-[acyl-carrier protein] in the cytosol. cis-5-dodecenoyl-[acyl-carrier protein]:malonyl-[acyl-carrier-protein] C-acyltransferase, no gene assigned.
- NADPH + H+ + 3-oxo-cis-myristol-7-eoyl-[acyl-carrier protein] → NADP+ + (R)-3-hydroxy-cis-myristol-7-eoyl-[acyl-carrier protein] in the cytosol. (3R)-3-Hydroxy-cis-tetradec-7-enoyl-[acyl-carrier-protein]:NADP+ oxidoreductase, no gene assigned.
- (R)-3-hydroxy-cis-myristol-7-eoyl-[acyl-carrier protein] → H2O + trans-3-cis-7-myristoleoyl-[acyl-carrier protein] in the cytosol. (3R)-3-Hydroxy-cis-tetradec-7-enoyl-[acyl-carrier-protein] hydro-lyase, no gene assigned.
- NADH + H+ + trans-3-cis-7-myristoleoyl-[acyl-carrier protein] → NAD+ + Tetradecenoyl-ACP (n-C14:1ACP) in the cytosol. enoyl-[acyl-carrier-protein] reductase (NADH) (n-C14:1), no gene assigned.
- H+ + Malonyl-[acyl-carrier protein] + Tetradecenoyl-ACP (n-C14:1ACP) → CO2 + ACP + 3-oxo-cis-palm-9-eoyl-[acyl-carrier protein] in the cytosol. 3-oxoacyl-[acyl-carrier-protein] synthase (n-C16:1), no gene assigned.
- NADPH + H+ + 3-oxo-cis-palm-9-eoyl-[acyl-carrier protein] → NADP+ + (R)-3-hydroxy-cis-palm-9-eoyl-[acyl-carrier protein] in the cytosol. 3-oxoacyl-[acyl-carrier-protein] reductase (n-C16:1), no gene assigned.
- (R)-3-hydroxy-cis-palm-9-eoyl-[acyl-carrier protein] → H2O + trans-3-cis-9-palmitoleoyl-[acyl-carrier protein] in the cytosol. 3-hydroxyacyl-[acyl-carrier-protein] dehydratase (n-C16:1), no gene assigned.
- NADH + H+ + trans-3-cis-9-palmitoleoyl-[acyl-carrier protein] → NAD+ + Hexadecenoyl-ACP (n-C16:1ACP) in the cytosol. enoyl-[acyl-carrier-protein] reductase (NADH) (n-C16:1), no gene assigned.
- Hexadecenoyl-ACP (n-C16:1ACP) + 1hdecg3p → ACP + pa160161 in the cytosol. PA160161S, no gene assigned.
- CTP + H+ + pa160161 → Diphosphate + CDP-pa160161 in the cytosol. CDP-diacylglycerol synthetase (n-C16:0 16:1), no gene assigned.
- glyc3p + CDP-pa160161 → CMP + H+ + pgp160161 in the cytosol. Phosphatidylglycerol synthase (n-C16:0 16:1), no gene assigned.
- H2O + pgp160161 → Orthophosphate + pg160161 in the cytosol. phosphatidylglycerol phosphate phosphatase (n-C16:0 16:1), no gene assigned.
- S-Adenosyl-L-methionine + pg160161 → H+ + pg170cyc in the cytosol. pg170cyc, no gene assigned.
- 5493763 H2O + 5993763 ATP + 179 NAD+ + 4 NADH + 34 NADPH + 11 NADP+ + 17 CoA + 22 FAD + 22 Pyridoxal phosphate + 23386 L-Glutamate + 22 Heme + 42620 Glycine + 69967 L-Alanine + 20296 GTP + 14225 L-Lysine + 29734 L-Aspartate + 22 FMN + 37291 L-Arginine + 15486 CTP + 17190 L-Glutamine + 26723 L-Serine + 11429 L-Methionine + 15122 UTP + 7151 L-Tryptophan + 18374 L-Phenylalanine + 12330 L-Tyrosine + 10 Succinyl-CoA + 4673 L-Cysteine + 22 Tetrahydrofolate + 51607 L-Leucine + 1669 dATP + 3327 Putrescine + 11965 L-Histidine + 26830 L-Proline + 13237 L-Asparagine + 15419 Glycogen + 39704 L-Valine + 28231 L-Threonine + 22 Riboflavin + 3374 dGTP + 674 Spermidine + 22637 L-Isoleucine + 22 Dihydrofolate + 3374 dCTP + 1669 dTTP + 22 Folic acid + 2523 peptido_EC + 22 Ubiquinone-8 + 4325 pg160 + 18020 pe160 + 8196 pe161 + 1967 pg161 + 1201 clpn160 + 546 clpn161 + 20100 pe181 + 4824 pg181 + 1340 clpn181 + 815 BCJ_acolipa + 1733 pg170cyc + 7221 pe170cyc + 481 clpn170cyc + 1030 pg190cyc + 4293 pe190cyc + 286 clpn190cyc + 915 Ornithine lipid (3-OH-14:0 2-OH-18:1) + 915 Ornithine lipid (3-OH-16:0 2-OH-18:1) → 5981000 ADP + 5977673 Orthophosphate + 73754 Diphosphate + 5981000 H+ + 100000 Power in the cytosol. ! bcj_biomass, no gene assigned.
- 2 pg160161 → Glycerol + clpn160161 in the cytosol. cardiolipin synthase (n-C16:0 16:1), no gene assigned.
- 2 pg161 ⇌ Glycerol + clpn161 in the cytosol. cardiolipin synthase (n-C16:1), no gene assigned.
- 2 pg181 ⇌ Glycerol + clpn181 in the cytosol. cardiolipin synthase (n-C18:1), no gene assigned.
- NADP+ + Glycerol ⇌ NADPH + H+ + D-Glyceraldehyde in the cytosol. Glycerol:NADP+ oxidoreductase, no gene assigned.
- D-Fructose 1-phosphate ⇌ Dihydroxyacetone phosphate + D-Glyceraldehyde in the cytosol. D-Fructose 1-phosphate D-glyceraldehyde-3-phosphate-lyase, no gene assigned.
- NADP+ + glyc3p ⇌ NADPH + H+ + Dihydroxyacetone phosphate in the cytosol. sn-Glycerol-3-phosphate:NADP+ 2-oxidoreductase, no gene assigned.
- D-Fructose 1,6-bisphosphate ⇌ 4 H+ + Dihydroxyacetone phosphate + D-Glyceraldehyde 3-phosphate in the cytosol. beta-D-Fructose 1,6-bisphosphate D-glyceraldehyde-3-phosphate-lyase, no gene assigned.
- NAD+ + glyc3p ⇌ NADH + H+ + Dihydroxyacetone phosphate in the cytosol. sn-Glycerol-3-phosphate:NAD+ 2-oxidoreductase, no gene assigned.
- D-Glyceraldehyde 3-phosphate ⇌ Dihydroxyacetone phosphate in the cytosol. D-Glyceraldehyde-3-phosphate ketol-isomerase, no gene assigned.
- Dihydroxyacetone phosphate + Iminoaspartate → 2 H2O + Orthophosphate + H+ + Pyridine-2,3-dicarboxylate in the cytosol. Pyridine-2,3-dicarboxylate + 2 H2O + Orthophosphate >=<Iminoaspartate + Glycerone phosphate (R), no gene assigned.
- 2 H+ + 5-Phospho-alpha-D-ribose 1-diphosphate + Pyridine-2,3-dicarboxylate → CO2 + Diphosphate + Nicotinate D-ribonucleotide in the cytosol. Nicotinate-nucleotide:pyrophosphate phosphoribosyltransferase(carboxylating) (R), no gene assigned.
- Nicotinate D-ribonucleotide + Dimethylbenzimidazole → H+ + Nicotinate + N1-(5-Phospho-alpha-D-ribosyl)-5,6-dimethylbenzimidazole in the cytosol. Nicotinate-nucleotide:dimethylbenzimidazolephospho-D-ribosyltransferase, no gene assigned.
- ATP + H+ + Nicotinate D-ribonucleotide → Diphosphate + Deamino-NAD+ in the cytosol. ATP:nicotinamide-nucleotide adenylyltransferase, no gene assigned.
- ATP + Deamino-NAD+ + NH4+ → NAD+ + Diphosphate + AMP + H+ in the cytosol. NADS1, no gene assigned.
- ATP + NH3 + Deamino-NAD+ → NAD+ + Diphosphate + AMP in the cytosol. Deamino-NAD+:ammonia ligase (AMP-forming), no gene assigned.
- Diphosphate + Nicotinate D-ribonucleotide → H+ + 5-Phospho-alpha-D-ribose 1-diphosphate + Nicotinate in the cytosol. Nicotinate D-ribonucleotide:pyrophosphate phosphoribosyltransferase, no gene assigned.
- ATP + D-Ribose 5-phosphate ⇌ AMP + H+ + 5-Phospho-alpha-D-ribose 1-diphosphate in the cytosol. ATP:D-ribose-5-phosphate pyrophosphotransferase, no gene assigned.
- Diphosphate + Orotidine 5'-phosphate ⇌ 5-Phospho-alpha-D-ribose 1-diphosphate + Orotate in the cytosol. Orotidine-5'-phosphate:pyrophosphate phosphoribosyltransferase, no gene assigned.
- Diphosphate + Xanthosine 5'-phosphate ⇌ 5-Phospho-alpha-D-ribose 1-diphosphate + Xanthine in the cytosol. XMP:pyrophosphate phosphoribosyltransferase, no gene assigned.
- Diphosphate + Phosphoribosyl-ATP ⇌ ATP + 5-Phospho-alpha-D-ribose 1-diphosphate in the cytosol. 1-(5-Phospho-D-ribosyl)-ATP:pyrophosphate phosphoribosyl-transferase, no gene assigned.
- H2O + L-Glutamine + 5-Phospho-alpha-D-ribose 1-diphosphate → Diphosphate + L-Glutamate + 5-Phosphoribosylamine in the cytosol. 5-Phosphoribosylamine:pyrophosphate phosphoribosyltransferase(glutamate-amidating) (R), no gene assigned.
- 2-Oxoglutarate + L-Valine ⇌ L-Glutamate + 3-Methyl-2-oxobutanoate in the cytosol. L-Valine:2-oxoglutarate aminotransferase, no gene assigned.
- 2-Oxoglutarate + L-Phenylalanine ⇌ L-Glutamate + Phenylpyruvate in the cytosol. L-Phenylalanine:2-oxoglutarate aminotransferase, no gene assigned.
- 2-Oxoglutarate + L-Tyrosine ⇌ L-Glutamate + 3-(4-Hydroxyphenyl)pyruvate in the cytosol. L-Tyrosine:2-oxoglutarate aminotransferase, no gene assigned.
- NAD+ + 2 L-Glutamate ⇌ NADH + 2-Oxoglutarate + L-Glutamine in the cytosol. L-Glutamate:NAD+ oxidoreductase (transaminating), no gene assigned.
- 2-Oxoglutarate + D-Alanine ⇌ Pyruvate + D-Glutamate in the cytosol. D-Alanine:2-oxoglutarate aminotransferase, no gene assigned.
- Pyruvate + Acetaldehyde ⇌ 4-Hydroxy-2-oxopentanoate in the cytosol. Acetaldehyde + Pyruvate >=< 4-Hydroxy-2-oxopentanoate, no gene assigned.
- 5-Dehydro-4-deoxy-D-glucarate ⇌ Pyruvate + 2-Hydroxy-3-oxopropanoate in the cytosol. 5-Dehydro-4-deoxy-D-glucarate tartronate-semialdehyde-lyase, no gene assigned.
- 2-Dehydro-3-deoxy-6-phospho-D-gluconate ⇌ Pyruvate + D-Glyceraldehyde 3-phosphate in the cytosol. 2-dehydro-3-deoxy-D-gluconate-6-phosphateD-glyceraldehyde-3-phosphate-lyase, no gene assigned.
- Pyruvate + 2-Oxobutanoate ⇌ CO2 + (S)-2-Aceto-2-hydroxybutanoate in the cytosol. pyruvate:2-oxobutanoate acetaldehydetransferase (decarboxylating), no gene assigned.
- NADPH + H+ + (S)-2-Aceto-2-hydroxybutanoate → NADP+ + (R)-2,3-Dihydroxy-3-methylpentanoate in the cytosol. ketol-acid reductoisomerase (2-Aceto-2-hydroxybutanoate), no gene assigned.
- (R)-2,3-Dihydroxy-3-methylpentanoate → H2O + (R)-2-Oxo-3-methylpentanoate in the cytosol. (R)-2,3-Dihydroxy-3-methylpentanoate hydro-lyase, no gene assigned.
- 2-Oxoglutarate + H+ + L-Isoleucine ⇌ L-Glutamate + (R)-2-Oxo-3-methylpentanoate in the cytosol. L-Isoleucine:2-oxoglutarate aminotransferase, no gene assigned.
- 2-Oxoglutarate + N-Succinyl-LL-2,6-diaminoheptanedioate ⇌ L-Glutamate + N-Succinyl-2-L-amino-6-oxoheptanedioate in the cytosol. N-Succinyl-L-2,6-diaminoheptanedioate:2-ocoglytarateamino-transferase, no gene assigned.
- 2-Oxoglutarate + L-Leucine ⇌ L-Glutamate + 4-Methyl-2-oxopentanoate in the cytosol. L-Leucine:2-oxoglutarate aminotransferase, no gene assigned.
- 2-Oxoglutarate + L-Aspartate ⇌ L-Glutamate + Oxaloacetate in the cytosol. L-Aspartate:2-oxoglutarate aminotransferase, no gene assigned.
- 2-Oxoglutarate + O-Phospho-4-hydroxy-L-threonine ⇌ L-Glutamate + 2-Oxo-3-hydroxy-4-phosphobutanoate in the cytosol. O-Phospho-4-hydroxy-L-threonine:2-oxoglutarate aminotransferase, no gene assigned.
- L-Glutamate ⇌ D-Glutamate in the cytosol. L-Glutamate racemase, no gene assigned.
- ATP + D-Glutamate + UDP-N-acetylmuramoyl-L-alanine → ADP + Orthophosphate + H+ + UDP-N-acetylmuramoyl-L-alanyl-D-glutamate in the cytosol. UDP-N-acetylmuramoyl-L-alanine:D-glutamate ligase(ADP-forming), no gene assigned.
- ATP + meso-2,6-Diaminoheptanedioate + UDP-N-acetylmuramoyl-L-alanyl-D-glutamate → ADP + Orthophosphate + H+ + UDP-N-acetylmuramoyl-L-alanyl-D-gamma-glutamyl-meso-2,6-diaminopimelate in the cytosol. UDP-N-acetylmuramoyl-L-alanyl-D-glutamate:meso-2,6-diaminoheptanedioate ligase (ADP-forming), no gene assigned.
- ATP + D-Alanyl-D-alanine + UDP-N-acetylmuramoyl-L-alanyl-D-gamma-glutamyl-meso-2,6-diaminopimelate → ADP + Orthophosphate + H+ + UDP-N-acetylmuramoyl-L-alanyl-D-glutamyl-6-carboxy-L-lysyl-D-alanyl-D-alanine in the cytosol. UDP-N-acetylmuramoyl-L-alanyl-D-glutamyl-meso-2,6-diaminoheptanedioate:D-alanyl-D-alanine ligase(ADP-forming), no gene assigned.
- Undecaprenyl phosphate + UDP-N-acetylmuramoyl-L-alanyl-D-glutamyl-6-carboxy-L-lysyl-D-alanyl-D-alanine ⇌ UMP + Undecaprenyl-diphospho-N-acetylmuramoyl-L-alanyl-D-glutamyl-meso-2,6-diaminopimeloyl-D-alanyl-D-alanine in the cytosol. UDPMurAc(oyl-L-Ala-D-gamma-Glu-L-Lys-D-Ala-D-Ala):undecaprenyl-phosphate phospho-N-acetylmuramoyl-pentapeptide-transferase, no gene assigned.
- ATP + UMP ⇌ ADP + UDP in the cytosol. ATP:nucleoside-phosphate phosphotransferase, no gene assigned.
- Diphosphate + UMP → Uracil + 5-Phospho-alpha-D-ribose 1-diphosphate in the cytosol. UMP:pyrophosphate phosphoribosyltransferase, no gene assigned.
- H2O + UMP → Orthophosphate + Uridine in the cytosol. Uridine 5'-monophosphate phosphohydrolase, no gene assigned.
- UDP-N-acetyl-D-glucosamine + Undecaprenyl-diphospho-N-acetylmuramoyl-L-alanyl-D-glutamyl-meso-2,6-diaminopimeloyl-D-alanyl-D-alanine → UDP + H+ + Undecaprenyl-diphospho-N-acetylmuramoyl-(N-acetylglucosamine)-L-alanyl-D-glutamyl-meso-2,6-diaminopimeloyl-D-alanyl-D-alanine in the cytosol. Undecaprenyl-diphospho-N-acetylmuramoyl-L-alanyl-D-glutamyl-meso-2,6-diaminopimeloyl-D-alanyl-D-alanine +UDP-N-acetyl-D-glucosamine >=< Undecaprenyl-diphospho-N-acetylmuramoyl-(N-acetylglucosamine)-L-alanyl-D-glutamyl-meso-2,6-diaminopimeloyl-D-alany, no gene assigned.
- Undecaprenyl-diphospho-N-acetylmuramoyl-(N-acetylglucosamine)-L-alanyl-D-glutamyl-meso-2,6-diaminopimeloyl-D-alanyl-D-alanine → H+ + Undecaprenyl diphosphate + peptido_EC in the cytosol. PPTGS, no gene assigned.
- H2O + Undecaprenyl diphosphate ⇌ Orthophosphate + H+ + Undecaprenyl phosphate in the cytosol. Undecaprenyl-diphosphate phosphohydrolase, no gene assigned.
- Undecaprenyl phosphate + UDP-L-Ara4-Formyl-N → UDP + Undecaprenyl phosphate alpha-L-Ara4FN in the cytosol. UDP-4-deoxy-4-formamido-L-arabinose:undecaprenyl-phosphate, no gene assigned.
- H2O + Undecaprenyl phosphate alpha-L-Ara4FN → Formate + undecaprenyl phosphate-4-amino-4-deoxy-L-arabinose in the cytosol. undecaprenyl phosphate-L-Ara4FN formylase, no gene assigned.
- NAD+ + Formate → NADH + CO2 in the cytosol. Formate:NAD+ oxidoreductase, no gene assigned.
- ATP + Formate + 5'-Phosphoribosylglycinamide → ADP + Orthophosphate + H+ + 5'-Phosphoribosyl-N-formylglycinamide in the cytosol. GAR transformylase-T, no gene assigned.
- 10-Formyltetrahydrofolate + 5'-Phosphoribosylglycinamide ⇌ H+ + Tetrahydrofolate + 5'-Phosphoribosyl-N-formylglycinamide in the cytosol. 10-Formyltetrahydrofolate:5'-phosphoribosylglycinamideformyltransferase, no gene assigned.
- NAD+ + Glycine + Tetrahydrofolate ⇌ NADH + CO2 + 5,10-Methylenetetrahydrofolate + NH4+ in the cytosol. glycine synthase, no gene assigned.
- NADP+ + 5,10-Methylenetetrahydrofolate ⇌ NADPH + H+ + 5,10-Methenyltetrahydrofolate in the cytosol. 5,10-Methylenetetrahydrofolate:NADP+ oxidoreductase, no gene assigned.
- H2O + H+ + 5,10-Methenyltetrahydrofolate → 5-Formyltetrahydrofolate in the cytosol. S-Aminomethyldihydrolipoylprotein:(6S)-tetrahydrofolateaminomethyltransferase (ammonia-forming) (R), no gene assigned.
- H2O + 5,10-Methenyltetrahydrofolate + 5'-Phosphoribosylglycinamide → H+ + Tetrahydrofolate + 5'-Phosphoribosyl-N-formylglycinamide in the cytosol. 5'-Phosphoribosylglycinamide + 5,10-Methenyltetrahydrofolate +H2O >=< 5'-Phosphoribosyl-N-formylglycinamide + Tetrahydrofolate, no gene assigned.
- 10-Formyltetrahydrofolate + 1-(5'-Phosphoribosyl)-5-amino-4-imidazolecarboxamide ⇌ Tetrahydrofolate + 1-(5'-Phosphoribosyl)-5-formamido-4-imidazolecarboxamide in the cytosol. 10-Formyltetrahydrofolate:5'-phosphoribosyl-5-amino-4-imidazolecarboxamide formyltransferase, no gene assigned.
- H2O + Glycine + 5,10-Methylenetetrahydrofolate ⇌ L-Serine + Tetrahydrofolate in the cytosol. 5,10-Methylenetetrahydrofolate:glycine hydroxymethyltransferase, no gene assigned.
- L-Serine + Indoleglycerol phosphate ⇌ H2O + L-Tryptophan + D-Glyceraldehyde 3-phosphate in the cytosol. L-Serine hydro-lyase (adding indoleglycerol-phosphate), no gene assigned.
- Oxygen + L-Tryptophan → H+ + Formylkynurenine in the cytosol. L-Tryptophan:oxygen 2,3-oxidoreductase (decyclizing), no gene assigned.
- D-Glyceraldehyde 3-phosphate + Sedoheptulose 7-phosphate ⇌ D-Fructose 6-phosphate + D-Erythrose 4-phosphate in the cytosol. Sedoheptulose-7-phosphate:D-glyceraldehyde-3-phosphateglyceronetransferase, no gene assigned.
- beta-D-Glucose 6-phosphate ⇌ D-Fructose 6-phosphate in the cytosol. beta-D-Glucose 6-phosphate ketol-isomerase, no gene assigned.
- D-Fructose 6-phosphate + D-Glyceraldehyde 3-phosphate ⇌ D-Xylulose 5-phosphate + D-Erythrose 4-phosphate in the cytosol. Sedoheptulose-7-phosphate:D-glyceraldehyde-3-phosphateglycolaldehyde transferase, no gene assigned.
- D-Glyceraldehyde 3-phosphate + Sedoheptulose 7-phosphate ⇌ D-Ribose 5-phosphate + D-Xylulose 5-phosphate in the cytosol. Sedoheptulose-7-phosphate:D-glyceraldehyde-3-phosphateglycolaldehyde transferase, no gene assigned.
- D-Ribose 5-phosphate ⇌ D-Ribulose 5-phosphate in the cytosol. D-Ribose-5-phosphate ketol-isomerase, no gene assigned.
- D-Arabinose 5-phosphate ⇌ D-Ribulose 5-phosphate in the cytosol. D-Arabinose-5-phosphate ketol-isomerase, no gene assigned.
- D-Ribulose 5-phosphate ⇌ D-Xylulose 5-phosphate in the cytosol. D-Ribulose-5-phosphate 3-epimerase, no gene assigned.
- D-Ribose 5-phosphate → Formate + H+ + 3,4-dihydroxy-2-butanone 4-phosphate in the cytosol. 3,4 Dihydroxy-2-butanone-4-phosphate synthase, no gene assigned.
- 4-(1-D-Ribitylamino)-5-amino-2,6-dihydroxypyrimidine + 3,4-dihydroxy-2-butanone 4-phosphate → 2 H2O + Orthophosphate + 6,7-Dimethyl-8-(1-D-ribityl)lumazine in the cytosol. riboflavin synthase, no gene assigned.
- 2 6,7-Dimethyl-8-(1-D-ribityl)lumazine → Riboflavin + 4-(1-D-Ribitylamino)-5-amino-2,6-dihydroxypyrimidine in the cytosol. 6,7-Dimethyl-8-(1-D-ribityl)lumazine:6,7-dimethyl-8-(1-D-ribityl)lumazine 2,3-butanediyltransferase, no gene assigned.
- ATP + Riboflavin → ADP + FMN + H+ in the cytosol. ATP:riboflavin 5'-phosphotransferase, no gene assigned.
- ATP + FMN + H+ → Diphosphate + FAD in the cytosol. ATP:FMN adenylyltransferase, no gene assigned.
- H2O + Phosphoenolpyruvate + D-Erythrose 4-phosphate → Orthophosphate + 2-Dehydro-3-deoxy-D-arabino-heptonate 7-phosphate in the cytosol. Phosphoenolpyruvate:D-erythrose-4-phosphateC-(1-carboxyvinyl)transferase (phosphate hydrolysing,2-carboxy-2-oxoethyl-forming), no gene assigned.
- 2-Dehydro-3-deoxy-D-arabino-heptonate 7-phosphate → Orthophosphate + 3-Dehydroquinate in the cytosol. 2-Dehydro-3-deoxy-D-arabino-heptonate 7-phosphate phosphate-lyase(cyclyzing), no gene assigned.
- D-Mannose 6-phosphate ⇌ D-Fructose 6-phosphate in the cytosol. D-Mannose-6-phosphate ketol-isomerase, no gene assigned.
- D-Glucose 6-phosphate ⇌ D-Fructose 6-phosphate in the cytosol. D-Glucose-6-phosphate ketol-isomerase, no gene assigned.